5-(methoxycarbonylmethoxy)uridine biosynthesis

Organisms with evidence: Escherichia coli str. K-12 substr. MG1655
Source: MetaCyc

Identifier: PWY0-1554
Synonyms: cmo5U34 tRNA biosynthesis,5-oxyacetyluridine biosynthesis,5-(carboxymethoxy)uridine biosynthesis
Pathway class: Nucleic Acid Processing
Expected taxonomic range: Bacteria

Steps:
1. S-adenosyl-L-methionine + prephenate => 3-phenyl-2-oxopropanoate + S-adenosyl-S-carboxymethyl-L-homocysteine + H2O (RXN0-7066)
   enzyme: carboxy-S-adenosyl-L-methionine synthase [Escherichia coli], encoded by cmoA (b1870); located in cytosol
2. a 5-hydroxyuridine34 in tRNA + S-adenosyl-S-carboxymethyl-L-homocysteine => a 5-(carboxymethoxy)uridine34 in tRNA + S-adenosyl-L-homocysteine + H+ (RXN0-7067)
   enzyme: tRNA U34 carboxymethyltransferase [Escherichia coli], encoded by cmoB (b1871); located in cytosol
3. S-adenosyl-L-methionine + a 5-(carboxymethoxy)uridine34 in tRNA => S-adenosyl-L-homocysteine + a 5-(methoxycarbonylmethoxy)uridine34 in tRNA (EC 2.1.1.M28; RXN0-7167)
   enzyme: tRNA cmo5U34 methyltransferase [Escherichia coli], encoded by cmoM (b0921); located in cytosol

Genes (3): cmoA, cmoB, cmoM
